ICL repair pathway at different cell cycle phases
Nucleotide Excision Repair, XPA-1, and Translesion Synthesis Complex, POLZ-1 and REV-1, are Critical for Interstrand Crosslink Repair in C. elegans Germ Cells. Sinae Oh, et al. Biochemistry. ;59(38):3554-3561. PMC7590238, F1

(A) Replication-independent and (B) replication-dependent ICL repair mechanism. See text for details. Adapted with permission from ref. . Copyright 2016 BioMed Central (BMC).

Automatic matches of the figure's words to Caenorhabditis elegans gene names (unchecked): rev-1, fan-1, mus-81, eme-1
Automatic matches of the figure's words to Homo sapiens gene names (unchecked): XPC, XPA, REV1, FANCI, FANCD2, SLX4, FAN1, MUS81, EME1
